Type: antibody

Targets:
1. CD30 [TNFRSF8] (antibody, binding, selective; pKd 8.0; human; PMID 24670809)
2. Fc gamma receptor IIIa [FCGR3A] (antibody, binding, selective; pKd 9.1-9.4; human; PMID 24670809)

Ligand: AFM13